VDAC1P3 (Homo sapiens): relations recorded in Comparative Toxicogenomics Database

VDAC1P3 is affected by all-trans-retinoic acid [PMID 15498508]; tamibarotene [PMID 15498508].